DFR1 (SGD:S000005762)
Organism: Saccharomyces cerevisiae S288C
Type: Gene Ontology causal activity model

Annotated activities:
- DFR1 has dihydrofolate reductase activity [direct assay: PMID 2838385]
- DFR1 has mRNA binding [direct assay: PMID 21124907]
- DFR1 acts in tetrahydrofolate biosynthetic process [mutant phenotype: PMID 1427091]
- DFR1 acts in dihydrofolate metabolic process [mutant phenotype: PMID 1427091]
Other statements:
- DFR1 (located in cytoplasm) [high throughput direct assay: PMID 14562095]
- DFR1 (located in mitochondrion) [high throughput direct assay: PMID 14562095]